Measured equilibrium constants and enthalpies of enzyme-catalysed reactions
D-glucose(aq) = D-fructose(aq)
  Tewari Y.B.; Goldberg R.N.; J. Solution Chem.; 13 523 (1984). Method: microcalorimetry. Buffer: Tris + HCl.
  - ΔH 2.76 kJ/mol, T 298.15 K, pH ~7.4
  - ΔH 4.01 kJ/mol, T 313.25 K, pH ~7.4
  - ΔH 5.21 kJ/mol, T 331.85 K, pH ~7.4
  - ΔH 6.34 kJ/mol, T 344.15 K, pH ~7.4
D-glucose(aq) = D-fructose(aq)
  Polishchuk E.G.; Menyailova I.I.; Nachapetyan L.A.; Bioteknologiya; No. 5 pp. 79-82 (1986). Method: polarimetry.
  - K' 1.06, T 303.15 K, pH 7, rating C
  - K' 1.093, T 323.15 K, pH 7, rating C
  - K' 1.162, T 333.15 K, pH 7, rating C
  - K' 1.08, T 313.15 K, pH 7, rating C
D-glucose(aq) = D-fructose(aq)
  Takasaki Y.; Agric. Biol. Chem.; 31 309 (1967). Method: chemical analysis and polarimetry. Buffer: phosphate (0.045 mol dm-3).
  - K' 0.74, T 298.15 K, pH 7, rating B
  - K' 1.15, T 333.15 K, pH 7, rating B
  - K' 1.3, T 343.15 K, pH 7, rating B
  - K' 0.92, T 313.15 K, pH 7, rating B
D-glucose(aq) = D-fructose(aq)
  Converti A.; Del Borghi M.; Enzyme Microb. Technol.; 21 511 (1997). Method: HPLC. Buffer: Tris (0.05 mol dm-3).
  - K' 0.98, T 333.15 K, pH 7, rating C
  - K' 1.03, T 338.15 K, pH 7, rating C
  - K' 1.14, T 343.15 K, pH 7, rating C
  - K' 1.22, T 348.15 K, pH 7, rating C
  - K' 1.39, T 353.15 K, pH 7, rating C
D-glucose(aq) = D-fructose(aq)
  Havewala N.B.; Pitcher W.H.; in "Enzyme Engineering" Vol. 4; E.K. Pye and L.B. Wingard eds.; Plenum Press New York (1973) pp. 315-328. Method: polarimetry. Buffer: sodium maleate (0.2 mol dm-3).
  - K' 1.06, T 343.15 K, pH 6.85, rating C
  - K' 1.1, T 352.65 K, pH 6.85, rating C
  - K' 1.02, T 333.15 K, pH 6.85, rating C
D-glucose(aq) = D-fructose(aq)
  McKay G.A.; "Kinetics of the Isomerization of D-Glucose to D-Fructose"; Thesis Illinois Institute of Technology (1974). Method: polarimetry and chemical analysis.
  - K' 0.83, T 323.15 K, pH 7, rating B
  - K' 1.32, T 333.15 K, pH 7, rating B
  - K' 1.05, T 343.15 K, pH 7, rating B
  - K' 1.33, T 343.15 K, pH 7.2, rating B
  - K' 1.1, T 353.15 K, pH 7, rating B
  - K' 1.13, T 333.15 K, pH 7.2, rating B
D-glucose(aq) = D-fructose(aq)
  Natake M.; Agric. Biol. Chem.; 30 887 (1966). Method: chromatography. Buffer: arsenate + HCl.
  - K' 0.82, T 313.15 K, pH 7, rating C
D-glucose(aq) = D-fructose(aq)
  Lloyd N.E.; Chan Y.C.; personal communication (1984) cited in [84TEW/GOL]. Method: HPLC. Buffer: sodium sulfite + sodium hydrogen sulfite.
  - K' 1.062, T 338.15 K, pH 7, rating A
  - K' 1.131, T 348.15 K, pH 7, rating A
  - K' 1.209, T 358.15 K, pH 7, rating A
  - K' 1.039, T 333.15 K, pH 7, rating A
  - K' 1.103, T 343.15 K, pH 7, rating A
  - K' 1.182, T 353.15 K, pH 7, rating A
D-glucose(aq) = D-fructose(aq)
  Tsumura N.; Sato T.; Agric. Biol. Chem.; 29 1129 (1965). Method: spectrophotometry. Buffer: ammonium (0.05 mol dm-3).
  - K' 1.08, T 333.15 K, pH 9, rating C
D-glucose(aq) = D-fructose(aq)
  Oliver S.P.; du Toit P.J.; Biotechnol. Bioeng.; 28 684 (1986). Method: HPLC.
  - K' 0.895, T 310.6 K, pH 7, rating B
  - K' 1.12, T 345.2 K, pH 7, rating B
  - K' 1.083, T 341.6 K, pH 7, rating B
  - K' 1.037, T 333.2 K, pH 7, rating B
  - K' 0.992, T 326.5 K, pH 7, rating B
  - K' 0.936, T 318.2 K, pH 7, rating B
D-glucose(aq) = D-fructose(aq)
  Demerdash M.; Attia R.M.; Zentralbl. Mikobiol.; 147 297 (1992). Buffer: Tris (0.05 mol dm-3) + HCl.
  - K' 1.08, T 333.15 K, pH 7.5, rating C
D-glucose(aq) = D-fructose(aq)
  Lantero O.J. Jr.; in "Enzyme Engineering" Vol. 4; E.K. Pye and L.B. Wingard eds.; Plenum Press New York (1973) pp. 349-351.
  - K' 1.21, T 343.15 K, pH 7.8, rating C
  - K' 1.08, T 333.15 K, pH 7.8, rating C
  - K' 1, T 323.15 K, pH 7.8, rating C
  - K' 1.14, T 338.15 K, pH 7.8, rating C
D-glucose(aq) = D-fructose(aq)
  Sproull R.D.; Lim H.C.; Schneider D.R.; Biotechnol. Bioeng.; 18 633 (1976). Method: enzymatic assay and chemical analysis.
  - K' 0.957, T 318.15 K, pH 7, rating B
  - K' 1.283, T 343.15 K, pH 7, rating B
  - K' 1.141, T 333.15 K, pH 7, rating B
  - K' 1.381, T 353.15 K, pH 7, rating B
  - K' 0.828, T 303.15 K, pH 7, rating B
D-glucose(aq) = D-fructose(aq)
  Scallet B.L.; Shieh K.; Ehrenthal I.; Slapshak L.; Die Stdrke; 26 405 (1974). Buffer: phosphate (0.03 mol dm-3).
  - K' 1.04, T 340.15 K, pH 7.1, rating C
  - K' 1.16, T 360.15 K, pH 7.1, rating C
  - K' 1.09, T 350.15 K, pH 7.1, rating C
D-glucose(aq) = D-fructose(aq)
  Lloyd N.E.; Khaleeluddin K.; Cereal Chem.; 53 27 (1976). Method: polarimetry and HPLC. Buffer: sodium sulfite + sodium hydrogen sulfite.
  - K' 0.869, T 303.15 K, pH 7.3, rating A
  - K' 0.931, T 318.15 K, pH 7.3, rating A
  - K' 0.996, T 333.15 K, pH 7.3, rating A
  - K' 1.101, T 343.15 K, pH 7.3, rating A
D-glucose(aq) = D-fructose(aq)
  Tewari Y.B.; Goldberg R.N.; J. Solution Chem.; 13 523 (1984). Method: HPLC. Buffer: phosphate (0.039 mol dm-3) and {Tris (0.050 mol dm-3) + HCl}.
  - K' 0.892, T 306.15 K, pH 7.5, rating A
  - K' 1.004, T 331.85 K, pH 7.5, rating A
  - K' 1.094, T 344.15 K, pH 7.5, rating A
  - K' 1.199, T 358.15 K, pH 7.5, rating A
  - K' 1.157, T 353.15 K, pH 7.5, rating A
  - K' 0.964, T 322.15 K, pH 7.5, rating A
  - K' 0.866, T 298.15 K, pH 7.5, rating A
  - K' 0.936, T 313.15 K, pH 7.5, rating A
D-glucose(aq) = D-fructose(aq)
  Fratzke A.R.; Lee Y.Y.; Tsao G.T.; Ges Verfahrenstechnik und Chem./AICLE Jt. Meeting; Vol. 4; Munich Germany (1974). Buffer: _-glycerophosphate (0.05 mol dm-3).
  - K' 1.03, T 323.15 K, pH 7, rating C
D-glucose(aq) = D-fructose(aq)
  Sato T; Tsumura N.; J. Chem. Soc. Jpn.; 67 683 (1964). Method: polarimetry. Buffer: phosphate and barbital.
  - K' 1, T 323.15 K, pH 7.65, rating C
D-glucose(aq) = D-fructose(aq)
  McKay G.A.; Tavlarides L.L.; J. Mol. Catal.; 6 57 (1979). Method: polarimetry.
  - K' 1.06, T 343.15 K, pH 7, rating C
  - K' 1.12, T 353.15 K, pH 7, rating C
  - K' 0.84, T 323.15 K, pH 7, rating C
  - K' 1.33, T 333.15 K, pH 7, rating C
D-glucose(aq) = D-fructose(aq)
  02VUO/PAS Method: chromatography.
  - K' 1.03, T 333.15 K, pH 7.2, rating C
D-glucose(aq) = D-fructose(aq)
  Ichimura M.; Hirose Y.; Katsuya N.; Yamada K.; J. Agric. Chem. Soc. (Jpn.); 39 291 (1965). Method: spectrophotometry. Buffer: phosphate.
  - K' 1.08, T 343.15 K, pH 8, rating B
D-glucose(aq) = D-fructose(aq)
  98CON/DEL Method: chromatography.
  - K' 1.21, T 348.15 K, pH 7, rating B
  - K' 1.39, T 353.15 K, pH 7, rating B
  - K' 0.99, T 333.15 K, pH 7, rating B
  - K' 1.02, T 338.15 K, pH 7, rating B
  - K' 1.14, T 343.15 K, pH 7, rating B
D-glucose(aq) = D-fructose(aq)
  van Tilburg R.; "Engineering Aspects of Biocatalysts in Industrial Starch Conversion Technology"; Thesis Delft University (1983). Method: polarimetry and HPLC.
  - K' 0.99, T 323.15 K, pH 7.5, rating B
  - K' 1.07, T 338.15 K, pH 7.5, rating B
  - K' 1.05, T 333.15 K, pH 7.5, rating B
  - K' 1.14, T 338.15 K, pH 7.5, rating B
  - K' 1.11, T 333.15 K, pH 7.5, rating B
  - K' 1.01, T 328.15 K, pH 7.5, rating B
D-glucose(aq) = D-fructose(aq)
  Makkee M.; Kieboom A.P.G.; van Bekkum H.; Starch/Stdrke; 37 232 (1985). Method: HPLC.
  - K' 1.11, T 343.35 K, pH 7.1, rating B
  - K' 1.107, T 343.35 K, pH 7.1, rating B
  - K' 1.114, T 343.35 K, pH 7.1, rating B
  - K' 1.104, T 343.35 K, pH 7.1, rating B
  - K' 1.105, T 343.35 K, pH 7.1, rating B
  - K' 1.109, T 343.35 K, pH 7.1, rating B
D-glucose(aq) = D-fructose(aq)
  Danno G.; Yoshimura S.; Natake M.; Agric. Biol. Chem.; 31 284 (1967). Method: spectrophotometry. Buffer: phosphate (0.01 mol dm-3).
  - K' 1, T 333.15 K, pH 6.5, rating B
  - K' 1, T 343.15 K, pH 6.5, rating B
D-xylose(aq) = D-xylulose(aq)
  Gong C.-S.; Chen L.-F.; Flickinger M.C.; Chiang L.-C.; Tsao G.T.; Appl. Environ. Microbiol.; 41 430 (1981). Method: chemical analysis. Buffer: sodium phosphate (0.05 mol dm-3).
  - K' 0.2, T 313.15 K, pH 6, rating C
D-xylose(aq) = D-xylulose(aq)
  Hsiao H.-Y.; Chiang L.-C.; Chen L.-F.; Tsao G.T.; Enzyme Microb. Technol. 4 25 (1982). Method: liquid chromatography. Buffer: _-glycerophosphate (0.1 mol dm-3).
  - K' 0.31, T 334.15 K, pH 7.5, rating C
  - K' 0.39, T 343.15 K, pH 7.5, rating C
  - K' 0.41, T 345.15 K, pH 7.5, rating C
  - K' 0.22, T 323.15 K, pH 7.5, rating C
  - K' 0.18, T 313.15 K, pH 7.5, rating C
D-xylose(aq) = D-xylulose(aq)
  Hochster R.M.; Watson R.W.; J. Am. Chem. Soc.; 75 3284 (1953). Method: chemical analysis and paper chromatography. Buffer: phosphate.
  - K' 0.19, T 300.15 K, pH 7.5, rating C
D-xylose(aq) = D-xylulose(aq)
  Oliver S.P.; du Toit P.J.; Biotechnol. Bioeng.; 28 684 (1986). Method: HPLC. Buffer: Tris + maleate.
  - K' 0.209, T 318.15 K, pH 7, rating B
  - K' 0.282, T 331.15 K, pH 7, rating B
  - K' 0.347, T 341.15 K, pH 7, rating B
  - K' 0.176, T 311.15 K, pH 7, rating B
  - K' 0.4, T 348.15 K, pH 7, rating B
  - K' 0.246, T 325.15 K, pH 7, rating B
D-xylose(aq) = D-xylulose(aq)
  Tewari Y.B.; Steckler D.K.; Goldberg R.N.; Biophys. Chem.; 22 181 (1985). Method: calorimetry. Buffer: phosphate (~0.025 mol dm-3).
  - T 313.15 K, pH 7.4, rating A
  - T 320.15 K, pH 7.4, rating A
  - T 338.15 K, pH 7.4, rating A
  - T 331.65 K, pH 7.4, rating A
  - T 325.35 K, pH 7.4, rating A
D-xylose(aq) = D-xylulose(aq)
  Tewari Y.B.; Steckler D.K.; Goldberg R.N.; Biophys. Chem.; 22 181 (1985). Method: HPLC. Buffer: phosphate (0.039 mol dm-3).
  - K' 0.172, T 298.35 K, pH 8.7, rating A
  - K' 0.237, T 313.25 K, pH 8.7, rating A
  - K' 0.224, T 314.05 K, pH 8.7, rating A
  - K' 0.424, T 342.15 K, pH 8.7, rating A
  - K' 0.315, T 328.15 K, pH 8.7, rating A
  - K' 0.272, T 320.15 K, pH 8.7, rating A
  - K' 0.374, T 335.05 K, pH 8.7, rating A
  - K' 0.204, T 306.15 K, pH 8.7, rating A
D-xylose(aq) = D-xylulose(aq)
  Mitsuhashi S.; Lampen J.O.; J. Biol. Chem.; 204 1011 (1953). Method: chromatography and spectrophotometry. Buffer: phosphate (0.05 mol dm-3).
  - K' 0.16, T 310.15 K, pH 7, rating C
D-xylose(aq) = D-xylulose(aq)
  Slein M.W.; J. Am. Chem. Soc.; 77 1663 (1955). Method: spectrophotometry. Buffer: phosphate (0.05 mol dm-3).
  - K' 0.19, T 303.15 K, pH 7.5, rating B
D-psicose(aq) = D-altrose(aq)
  Tewari Y.B.; Goldberg R.N.; Biophys. Chem.; 24 291 (1986). Method: HPLC. Buffer: phosphate.
  - K' 0.3, T 333.15 K, pH 7.4, rating B
D-psicose(aq) =-D-allose(aq)
  Tewari Y.B.; Goldberg R.N.; Biophys. Chem.; 24 291 (1986). Method: HPLC. Buffer: phosphate (0.039 mol dm-3).
  - K' 2.15, T 317.25 K, pH 7.4, rating A
  - K' 2.32, T 325.15 K, pH 7.4, rating A
  - K' 2.77, T 341.55 K, pH 7.4, rating A
  - K' 3.01, T 349.25 K, pH 7.4, rating A
  - K' 2.55, T 333.15 K, pH 7.4, rating A
D-arabinose(aq) = D-ribose(aq)
  02VUO/PAS Method: chromatography.
  - K' 0.22, T 298.15 K, pH 7.2, rating C
  - K' 0.37, T 333.15 K, pH 7.2, rating C
  - K' 0.4, T 343.15 K, pH 7.2, rating C
  - K' 0.32, T 323.15 K, pH 7.2, rating C
  - K' 0.3, T 313.15 K, pH 7.2, rating C
D-erythrose(aq) = D-threose(aq)
  02VUO/PAS Method: chromatography.
  - K' 0.76, T 343.15 K, pH 7.2, rating C
  - K' 1.1, T 333.15 K, pH 7.2, rating C
  - K' 1.04, T 313.15 K, pH 7.2, rating C
  - K' 0.82, T 323.15 K, pH 7.2, rating C
  - K' 0.96, T 298.15 K, pH 7.2, rating C
D-arabinose(aq) = D-ribulose(aq)
  02VUO/PAS Method: chromatography.
  - K' 0.038, T 298.15 K, pH 7.2, rating C
  - K' 0.14, T 343.15 K, pH 7.2, rating C
  - K' 0.085, T 323.15 K, pH 7.2, rating C
  - K' 0.067, T 313.15 K, pH 7.2, rating C
  - K' 0.12, T 333.15 K, pH 7.2, rating C
D-glucose(aq) = D-mannose(aq)
  02VUO/PAS Method: chromatography.
  - K' 0.48, T 333.15 K, pH 7.2, rating C
D-erythrose(aq) = D-erythrulose(aq)
  02VUO/PAS Method: chromatography.
  - K' 2.67, T 333.15 K, pH 7.2, rating C
  - K' 2.73, T 323.15 K, pH 7.2, rating C
  - K' 2.04, T 298.15 K, pH 7.2, rating C
  - K' 2.3, T 313.15 K, pH 7.2, rating C
  - K' 3, T 343.15 K, pH 7.2, rating C

Thermodynamics of the reactions of xylose isomerase (EC 5.3.1.5), NIST TECRDB.